TMEM132A (transmembrane protein 132A)
Signalling relations curated in SPIKE. Organism: Homo sapiens.

- Interacts with: MEGF10 (Y2H) [PMID 17145710]; GBP5 [PMID 20180847]